Reaction: 104-2 + dTDP-beta-D-olivose + dTDP-beta-L-rhodinose <-> 2 dTDP + 124-1 (SABIO-RK)